Protein: Ap2m1 (adaptor-related protein complex 2, mu 1 subunit)
Species: Mus musculus
Database: PhosphoSitePlus regulatory sites
Protein type: Adaptor/scaffold; Vesicle
UniProt: P84091

Modified sites with a known effect (1):
- T156 phosphorylation: SQITSQVtGQIGWRR | function: protein stabilization; protein conformation | process: endocytosis, induced; signaling pathway regulation | PMID 31217281; 31905947
